# Polycomb repressive complex 1, RING2-PCGF4-CBX4-PHC3 variant
Organism: Homo sapiens
Complex Portal accession: CPX-7547
Also called: RING1B-BMI1-CBX4-PHC3 complex; cPRC1.4 complex; Canonical PRC1 complex

E3 ubiquitin-protein ligase that acts as a transcriptional repressor by mediating the monoubiquitination of Lys-119 of histone H2A, compacting chromatin, stalling RNA polymerase II and transcriptionally silencing genes critical for development. CBX4 contributes to the maintenance of epithelial identity in the developing epidermis by repressing non-epidermal gene expression programs.

Properties: The RNF2 and PCGF components associate through extensive contacts between partially hydrophilic surfaces of their RING fingers, forming a heterodimeric RING ubiquitin ligase. The Ub-like motif in RNF2 binds the CBX protein. Ub-like motifs of PCGF2/4 proteins bind PHC family members. PRC1 aggregates may form in a cooperativity-driven, hierarchical manner, for example through heterodimerization of RING1-RNF2. MBT domain (IPR004092) proteins are often found associated with these complexes.

Gene Ontology: negative regulation of DNA-templated transcription (GO:0045892); histone ubiquitin ligase activity (H2A-K119 specific) (GO:0140862); chromatin (GO:0000785); heterochromatin formation (GO:0031507); PRC1 complex (GO:0035102)

Components:
- CBX4 (E3 SUMO-protein ligase CBX4, UniProt O00257)
- BMI1 (Polycomb complex protein BMI-1, UniProt P35226)
- PHC3 (Polyhomeotic-like protein 3, UniProt Q8NDX5)
- RNF2 (E3 ubiquitin-protein ligase RING2, UniProt Q99496)

EC: 2.3.2.27
PDB structures: 7ND1, 2H0D
Evidence: biological system reconstruction evidence based on inference from background scientific knowledge used in manual assertion (ECO:0005547)
References: PMID 22325352, PMID 34009336, PMID 34680880, PMID 28087428, PMID 26711500